EC 1.1.1.57: fructuronate reductase

Reaction catalysed:
- D-mannonate + NAD(+) = keto-D-fructuronate + NADH + H(+)
Other names: D-mannonate dehydrogenase; D-mannonate oxidoreductase; mannonic dehydrogenase
Comments:
- Also reduces D-tagaturonate.
Class: Oxidoreductases (EC 1.-.-.-) > Acting on the CH-OH group of donors (EC 1.1.-.-) > With NAD(+) or NADP(+) as acceptor (EC 1.1.1.-)
Rhea reactions: D-mannonate + NAD(+) = keto-D-fructuronate + NADH + H(+) (RHEA:15729); D-mannonate + NAD(+) = keto-D-tagaturonate + NADH + H(+) (RHEA:51652)
Pathways recorded on its proteins:
- Carbohydrate metabolism; pentose and glucuronate interconversion (1)
- Carbohydrate metabolism (1)

Swiss-Prot proteins (2 in 2 organisms):
- Escherichia coli (strain K12): uxuB (P39160)
- Thermotoga maritima (strain ATCC 43589 / DSM 3109 / JCM 10099 / NBRC 100826 / MSB8): uxuB (Q9WXS3)
